Pathway figure: Amino acid metabolic pathways altered in cancer and select inhibitors targeting these pathways
Paper: Oncology Therapeutics Targeting the Metabolism of Amino Acids. Nefertiti Muhammad, et al. Cells. 2020 Aug;9(8):1904. PMC7463463, F1
Automatic matches of the figure's words to Homo sapiens gene names (unchecked): PAK1, RAC1, CDC42, SAT1, AFMID, ID2, AHR

Caption: Amino acid metabolic pathways altered in cancer and select inhibitors targeting these pathways. (A) Three main amino acid transporters (AATs) upregulated in cancer cells and transporter-targeting inhibitors that are either being used clinically or tested in clinical trials are shown. (B) A simplified macropinocytosis process is depicted and inhibitors targeting the process are shown. Rat sarcoma virus oncogene homolog (Ras) and phosphatidylinositol-3-kinases (PI3Ks) positively regulate macropinocytosis by promoting Rac1 and Cdc42-mediated actin polymerization. (C) Kynurenine is a catabolite derived from tryptophan. Key enzymes in the kynurenine synthesis pathway, regulatory mechanisms of kynurenine, and IDO/TDO inhibitors tested in clinical trials are shown. (D) Polyamines are catabolites derived from arginine. Polyamine synthesis and catabolic pathways are depicted, and polyamine metabolism inhibitors tested in clinical trials are shown. Metabolites are in grey, proteins are in blue, and inhibitors are in black. Proteins: ASCT2: Alanine-serine-cysteine transporters 2; LAT1: L-type amino acid transporter 1; xCT/CD98hc: 4FC2 cystine/glutamate heterodimeric antiporter; GLS: Glutaminase; GS: Glutamine synthetase; NHE: Na+/H+ exchanger; Rac1: Ras-related C3 botulinum toxin substrate 1; Cdc42: Cell division control protein 42; PAK1: P21-activate kinase 1; PI3K: Phosphoinositide 3-kinases; IDO1/2: Indoleamine-2,3-dioxygenase 1,2; TDO: Tryptophan-2,3-dioxygenase; AFMID: Kynurenine formamidase; AhR: Aryl hydrocarbon receptor; ARNT: Aryl hydrocarbon receptor nuclear translocator; ARG: Arginase; ODC: Ornithine decarboxylase; AMD1: S-adenosylmethionine decarboxylase 1; SPDSY: Spermidine synthase; SPMSY: Spermine synthase; SAT1: Spermidine/spermine N1-acetyltransferase; PAO: Polyamine oxidase. Metabolites: Cys-Cys: Cystine; Cys: Cysteine; Gly: Glycine; Glu: Glutamate; Gln: Glutamine; Neutral AAs: Neutral amino acids (alanine, serine, cysteine, glutamine); BCAAs: Branched-chain amino acid (valine, leucine, isoleucine); bulky AAs: Bulky amino acids (phenylalanine, methionine, histidine, tryptophan, tyrosine); Trp: Tryptophan; N’-formylkyn: N’-formylkynurenine; Kyn: Kynurenine; Cit: Citrulline; Arg: Arginine; Orn: Ornithine; SAM: S-adenosylmethionine; dcSAM: Decarboxylated. Cells: Th: T-helper cell; Treg: Regulatory T cell. Inhibitors: DFMO: Difluoromethylornithine.
